Visual Cycles (MetaCyc pathway class)

ModelSEED biochemistry holds 36 reactions in this class.

Broader classes: Vitamin A Biosynthesis; Vitamin Biosynthesis; Cofactor, Prosthetic Group, Electron Carrier, and Vitamin Biosynthesis

Pathways whose reactions all fall in this class (4):
- 11-cis-3-hydroxyretinal biosynthesis (10 reactions)
- the visual cycle (insects) (10 reactions)
- the visual cycle I (vertebrates) (13 reactions)
- the visual cycle II (molluscs) (4 reactions)